Caption: Proposed biosynthetic pathway for dioxanopeptins and in vitro characterization of the pyruvyltransferase Ck-DxpH. (a) Proposed dxp biosynthetic pathway, exemplified by dioxanopeptins B (2) and E (5). The pyruvyl-free intermediate dedioxanopeptin B (8) is proposed as the substrate for DxpH-catalyzed pyruvyl ketal formation to yield 2, which is supported by in vitro assays. (b) EICs showing the in vitro conversion of 8 to 2 catalyzed by recombinant Ck-DxpH using potassium phosphoenolpyruvate as the pyruvyl donor (EIC of 2, red; EIC of 8, blue). (c) Comparison of MS/MS spectra of the isolated standard and the enzymatic product of 2
Paper: Lipid-donor-anchored genome mining uncovers dioxanopeptins, antibacterial lipopeptides with a 1,3-dioxane functionalized polyunsaturated lipid tail. Ying Chen, et al. Chem Sci. 2026 Feb 27;17(16). PMC12964715, F5
Pathway figure: Lipid-donor-anchored genome mining uncovers dioxanopeptins, antibacterial lipopeptides with a 1,3-dioxane functionalized polyunsaturated lipid tail
